Regulon: LCL1 regulon
Species: Arabidopsis thaliana
Database: AGRIS AtRegNet
Regulator gene: AT5G02840, LHY/CCA1-like 1

Targets (3):
- PAL4 (AT3G10340), phenylalanine ammonia-lyase 4: direct, PMID 25533953
- AT4G28370, RING/U-box superfamily protein: direct, Taylor-Teeples et al. 2014, PMID 25533953
- CESA4 (AT5G44030), cellulose synthase A4: direct, Taylor-Teeples et al. 2014, PMID 25533953
